Canthaxanthin (cpd05490) in ModelSEED biochemistry

formula C40H52O2, charge 0, mass 564.0; SMILES CC1=C(/C=C/C(C)=C/C=C/C(C)=C/C=C/C=C(C)/C=C/C=C(C)/C=C/C2=C(C)C(=O)CCC2(C)C)C(C)(C)CCC1=O; InChIKey FDSDTBUPSURDBL-DKLMTRRASA-N

Synonyms: 4,4'-dioxo-beta-carotene; Carophyll Red; E 161g; Food Orange 8; Orobronze; all-trans-beta-carotene-4,4'-dione; beta,beta-carotene-4,4'-dione

KEGG C08583; MetaCyc CPD-7851; ChEBI 3362

Formed in:
- Echinenone => Canthaxanthin (rxn07394)
- O2 + Echinenone + Donor-H2 <=> H2O + 2 H+ + Canthaxanthin + Acceptor (rxn24670, EC 1.14.99.-)
- 3,4,3',4'-tetradehydroisozeaxanthin <=> Canthaxanthin (rxn24679)
- Acceptor + 4'-hydroxyechinenone <=> Canthaxanthin + Donor-H2 (rxn43265)
- 4',4'-dihydroxyechinenone => H2O + Canthaxanthin (rxn43298)
- 2 O2 + Echinenone + 2 Donor-H2 <=> 3 H2O + Canthaxanthin + 2 Acceptor (rxn45258)
- 2 O2 + 4 H+ + Echinenone + 2 Donor-H2 <=> 3 H2O + Canthaxanthin + 2 Sulfur-Acceptors (rxn53941)
Consumed in:
- Canthaxanthin => Adonirubin (rxn07399, EC 1.14.13.-, 1.14.13.129)
- O2 + Canthaxanthin + Donor-H2 <=> H2O + Adonirubin + Acceptor (rxn24671, EC 1.14.99.-)
- NADH + O2 + H+ + Canthaxanthin => H2O + NAD + Adonirubin (rxn39822)
- 2 O2 + 4 H+ + Canthaxanthin + 4 Reduced-ferredoxins <=> 2 H2O + 3,3'-dihydroxy-4,4'-diketo-beta,beta-carotene + 4 Oxidized-ferredoxins (rxn43453)
- 2 NADH + 2 O2 + 2 H+ + Canthaxanthin => 2 H2O + 2 NAD + 2,2'-dihydroxycanthaxanthin (rxn43842)
- O2 + 2 H+ + Canthaxanthin + 2 Reduced-ferredoxins <=> H2O + Adonirubin + 2 Oxidized-ferredoxins (rxn47510)
- NADH + O2 + H+ + Canthaxanthin => H2O + NAD + 2-hydroxycanthaxanthin (rxn48555)